A KEGG BRITE hierarchy

[Cytokines]
Interleukins
  K04383 IL1A; interleukin 1 alpha
  K04519 IL1B; interleukin 1 beta
  K05481 IL1RN, IL1F3; interleukin 1 receptor antagonist
  K05488 IL1F10, FKSG75; interleukin 1 family member 10
  K05429 IL2; interleukin 2
  K04736 IL3; interleukin 3
  K05430 IL4; interleukin 4
  K05428 IL5; interleukin 5
  K05405 IL6; interleukin 6
  K05431 IL7; interleukin 7
  K05432 IL9; interleukin 9
  K05443 IL10, CSIF; interleukin 10
  K05417 IL11; interleukin 11
  K05406 IL12A; interleukin 12A
  K05425 IL12B; interleukin 12B
  K05435 IL13; interleukin 13
  K05433 IL15; interleukin 15
  K22628 IL16; interleukin 16
  K05489 IL17A, CTLA8; interleukin 17A
  K05490 IL17B, CX1; interleukin 17B
  K05491 IL17C, CX2; interleukin 17C
  K05492 IL17D, IL27; interleukin 17D
  K05493 IL17E, IL25; interleukin 17E
  K05494 IL17F, ML1; interleukin 17F
  K05482 IL18, IL1F4; interleukin 18
  K05444 IL19; interleukin 19
  K22667 IL20; interleukin 20
  K05434 IL21; interleukin 21
  K05445 IL22, IL-TIF; interleukin 22
  K05426 IL23A; interleukin 23 subunit alpha
  K22668 IL24; interleukin 24
  K05446 IL26; interleukin 26
  K22629 IL27, IL27A; interleukin 27 subunit alpha
  K24476 EBI3, IL27B; interleukin 27 subunit beta
  K22631 IL31; interleukin 31
  K22632 IL32; interleukin 32
  K12967 IL33; interleukin 33
  K22633 IL34; interleukin 34
  K05484 IL36A, IL1F6; interleukin 36 alpha
  K05486 IL36B, IL1F8; interleukin 36 beta
  K05487 IL36G, IL1F9; interleukin 36 gamma
  K05483 IL36RN, IL1F5; interleukin 36 receptor antagonist protein
  K05485 IL37, IL1F7; interleukin 37
Interferons
  K05414 IFNA; interferon alpha
  K05415 IFNB; interferon beta
  K04687 IFNG; interferon gamma
  K05442 IFNE; interferon epsilon
  K05441 IFNK; interferon kappa
  K05447 IFNL1, IL29; interferon lambda 1
  K22669 IFNL2_3, IL28; interferon lambda 2/3
  K05440 IFNW; interferon omega
  K27353 IFNT; interferon tau
CSF and other factors
  K05453 CSF1, MCSF; macrophage colony-stimulating factor 1
  K05427 CSF2, GMCSF; granulocyte-macrophage colony-stimulating factor
  K05423 CSF3, GCSF; granulocyte colony-stimulating factor
  K05437 EPO; erythropoietin
  K05438 GH; growth hormone
  K06854 THPO; thrombopoietin
  K05436 TSLP; thymic stromal lymphopoietin
  K05418 OSM; oncostatin M
  K05419 LIF; leukemia inhibitory factor
  K05420 CNTF; ciliary neurotrophic factor
  K05421 CLCF1, BSF3, CLC; cardiotrophin-like cytokine factor 1
  K05422 CTF1, CT1; cardiotrophin 1
  K24382 CTF2; cardiotrophin 2
Chemokines
  K05514 CCL1; C-C motif chemokine 1
  K14624 CCL2, MCP1; C-C motif chemokine 2
  K05408 CCL3; C-C motif chemokine 3
  K12964 CCL4; C-C motif chemokine 4
  K12499 CCL5; C-C motif chemokine 5
  K05510 CCL6; C-C motif chemokine 6
  K05509 CCL7; C-C motif chemokine 7
  K16596 CCL8; C-C motif chemokine 8
  K22671 CCL9; C-C motif chemokine 9
  K16597 CCL11; C-C motif chemokine 11
  K16595 CCL13; C-C motif chemokine 13
  K21092 CCL14; C-C motif chemokine 14
  K05511 CCL15_23; C-C motif chemokine 15/23
  K21093 CCL16; C-C motif chemokine 16
  K21083 CCL17; C-C motif chemokine 17
  K21094 CCL18; C-C motif chemokine 18
  K05512 CCL19, ELC; C-C motif chemokine 19
  K14625 CCL20; C-C motif chemokine 20
  K16062 CCL21, SLC; C-C motif chemokine 21
  K21095 CCL22; C-C motif chemokine 22
  K21097 CCL24; C-C motif chemokine 24
  K13072 CCL25; C-C motif chemokine 25
  K21096 CCL26; C-C motif chemokine 26
  K16598 CCL27; C-C motif chemokine 27
  K05513 CCL28; C-C motif chemokine 28
  K05505 CXCL1_2_3, GRO; C-X-C motif chemokine 1/2/3
  K05407 PF4, CXCL4; platelet factor 4
  K05506 CXCL5_6, SCYB5_6; C-X-C motif chemokine 5/6
  K10029 PPBP, CXCL7; platelet basic protein
  K10030 IL8, CXCL8; interleukin 8
  K05416 CXCL9; C-X-C motif chemokine 9
  K12671 CXCL10, IP10; C-X-C motif chemokine 10
  K12672 CXCL11, I-TAC; C-X-C motif chemokine 11
  K10031 CXCL12; C-X-C motif chemokine 12
  K10032 CXCL13; C-X-C motif chemokine 13
  K10033 CXCL14, SCYB14; C-X-C motif chemokine 14
  K10034 CXCL15; C-X-C motif chemokine 15
  K10035 CXCL16; C-X-C motif chemokine 16
  K22627 CXCL17; C-X-C motif chemokine 17
  K05508 CX3CL1, NTT; C-X3-C motif chemokine 1
  K05507 XCL, SCM1; C motif chemokine
  K24191 PROK; prokineticin
  K25387 GPR15L; protein GPR15L
  K25418 CYTL1; cytokine-like protein 1
Tumor necrosis fators
  K03156 TNF, TNFA; tumor necrosis factor superfamily, member 2
  K05468 LTA, TNFB; lymphotoxin alpha (TNF superfamily, member 1)
  K03157 LTB, TNFC; lymphotoxin beta (TNF superfamily, member 3)
  K05469 TNFSF4, OX40L, CD252; tumor necrosis factor ligand superfamily member 4
  K03161 TNFSF5, CD40L, CD154; tumor necrosis factor ligand superfamily member 5
  K04389 TNFSF6, FASL, CD178; tumor necrosis factor ligand superfamily member 6
  K05470 TNFSF7, CD70; tumor necrosis factor ligand superfamily member 7
  K05471 TNFSF8, CD153; tumor necrosis factor ligand superfamily member 8
  K05472 TNFSF9, CD137L; tumor necrosis factor ligand superfamily member 9
  K04721 TNFSF10, TRAIL, CD253; tumor necrosis factor ligand superfamily member 10
  K05473 TNFSF11, RANKL, CD254; tumor necrosis factor ligand superfamily member 11
  K05474 TNFSF12, TWEAK; tumor necrosis factor ligand superfamily member 12
  K05475 TNFSF13, APRIL, CD256; tumor necrosis factor ligand superfamily member 13
  K05476 TNFSF13B, TNFSF20, CD257; tumor necrosis factor ligand superfamily member 13B
  K05477 TNFSF14, LIGHT, CD258; tumor necrosis factor ligand superfamily member 14
  K05478 TNFSF15, VEGI; tumor necrosis factor ligand superfamily member 15
  K05479 TNFSF18, GITRL; tumor necrosis factor ligand superfamily member 18
  K05480 EDA; ectodysplasin-A
Transforming growth factors (RSTK binding)
  K13375 TGFB1; transforming growth factor beta-1
  K13376 TGFB2; transforming growth factor beta-2
  K13377 TGFB3; transforming growth factor beta-3
  K04384 TGFBN; transforming growth factor beta, invertebrate
  K05502 BMP1, TLD; bone morphogenetic protein 1 [EC:3.4.24.19]
  K21283 BMP2; bone morphogenetic protein 2
  K05496 BMP3; bone morphogenetic protein 3
  K04662 BMP4; bone morphogenetic protein 4
  K04663 BMP5; bone morphogenetic protein 5
  K16620 BMP6; bone morphogenetic protein 6
  K16621 BMP7; bone morphogenetic protein 7
  K16622 BMP8; bone morphogenetic protein 8
  K22670 BMP10; bone morphogenetic protein 10
  K05498 BMP15, GDF9B; bone morphogenetic protein 15
  K05495 GDF1; growth differentiation factor 1
  K05503 GDF2, BMP9; growth differentiation factor 2
  K22672 GDF3; growth differentiation factor 3
  K04664 GDF5; growth differentiation factor 5
  K20012 GDF6; growth differentiation factor 6
  K20013 GDF7; growth differentiation factor 7
  K05497 MSTN, GDF8; growth differentiation factor 8
  K22673 GDF9; growth differentiation factor 9
  K22674 GDF10, BMP3B; growth differentiation factor 10
  K22679 GDF11; growth differentiation factor 11
  K05504 GDF15; growth differentiation factor 15
  K04666 NODAL; nodal
  K05500 INHA; inhibin, alpha
  K04667 INHBA; inhibin beta A chain
  K22687 INHBB; inhibin beta B chain
  K22688 INHBC; inhibin beta C chain
  K22689 INHBE; inhibin beta E chain
  K04665 AMH; anti-mullerian hormone
  K04668 LEFTY; left-right determination factor
Growth factors (RTK binding)
  K04359 PDGFA; platelet-derived growth factor subunit A
  K17386 PDGFB; platelet-derived growth factor subunit B
  K05450 PDGFC_D; platelet derived growth factor C/D
  K05448 VEGFA; vascular endothelial growth factor A
  K16858 VEGFB; vascular endothelial growth factor B
  K05449 VEGFC_D; vascular endothelial growth factor C/D
  K16859 PGF; placenta growth factor
  K05451 NGFA; nerve growth factor, alpha
  K02582 NGFB; nerve growth factor, beta
  K04356 NTF3; neurotrophin 3
  K12457 NTF4; neurotrophin 4
  K04355 BDNF; brain-derived neurotrophic factor
  K05452 GDNF; glial cell derived neurotrophic factor
  K25414 NRTN; neurturin
  K25415 ARTN; artemin
  K25416 PSPN; persephin
  K05454 FLT3LG; fms-related tyrosine kinase 3 ligand
  K18496 FGF1; fibroblast growth factor 1
  K18497 FGF2; fibroblast growth factor 2
  K04358 FGF; fibroblast growth factor
  K22413 FGF11_12_13, FHF3_1_2; fibroblast growth factor 11/12/13
  K23920 FGF14, FHF4; fibroblast growth factor 14
  K22603 FGF19; fibroblast growth factor 19
  K22429 FGF21; fibroblast growth factor 21
  K22428 FGF23; fibroblast growth factor 23
  K05455 NRG1; neuregulin 1
  K05456 NRG2; neuregulin 2
  K05457 NRG3; neuregulin 3
  K05458 NRG4; neuregulin 4
  K05459 IGF1; insulin-like growth factor 1
  K13769 IGF2; insulin-like growth factor 2
  K05460 HGF; hepatocyte growth factor
  K04357 EGF; epidermal growth factor
  K08774 TGFA; transforming growth factor, alpha
  K09784 EREG; epiregulin
  K09782 AREG; amphiregulin
  K05461 KITLG; KIT ligand
  K05462 EFNA; ephrin-A
  K05463 EFNB; ephrin-B
  K05464 GAS6; growth arrest-specific 6
  K05465 ANGPT1; angiopoietin 1
  K05466 ANGPT2; angiopoietin 2
  K05467 ANGPT4; angiopoietin 4

[Neuropeptides]
GPCR binding
  K09821 AGT, SERPINA8; angiotensinogen
  K03898 KNG, BK; kininogen
  K05235 NTS; neurotensin
  K05225 APLN; apelin
  K05223 NMB; neuromedin B
  K05224 GRP; gastrin-releasing peptide
  K05226 CCK; cholecystokinin
  K16366 EDN1; endothelin-1
  K16367 EDN2; endothelin-2
  K05227 EDN3; endothelin-3
  K05244 GAL; galanin
  K25482 GALP; galanin-like peptide
  K25694 SPX; spexin
  K05254 GHRL; ghrelin
  K05265 MLN; motilin
  K05249 NMU; neuromedin U
  K25690 NMS; neuromedin S
  K05247 NPFF; neuropeptide FF-amide peptide
  K25692 NPVF; pro-FMRFamide-related neuropeptide VF
  K25691 NPS; neuropeptide S
  K05232 NPY; neuropeptide Y
  K05234 PPY; pancreatic polypeptide
  K05233 PYY; peptide YY
  K05267 NPB; preproneuropeptide B
  K23141 NPW; neuropeptide W
  K05228 POMC; proopiomelanocortin
  K18832 PENK; proenkephalin A
  K15840 PDYN, PENKB; proenkephalin B (prodynorphin)
  K25696 PNOC; prepronociceptin
  K25693 QRFP; orexigenic neuropeptide QRFP
  K05243 OXT; oxytocin-neurophysin 1
  K05237 SST; somatostatin
  K05238 CORT; cortistatin
  K05239 TAC1; tachykinin 1
  K05240 TAC3; tachykinin 3
  K05241 TAC4; tachykinin 4
  K05248 UTS2; urotensin 2
  K24267 UTS2B; urotensin-2B
  K05242 AVP; arginine vasopressin
  K05269 PRH; prolactin-releasing peptide
  K23140 KISS1; metastasis-suppressor KiSS-1
  K05246 HCRT; hypocretin (orexin) neuropeptide
  K25695 VGF; neurosecretory protein VGF
  K19990 CHGA; chromogranin-A
  K19991 CHGB; chromogranin-B
  K25732 SCG2; secretogranin-2
  K25733 SCG3; secretogranin-3
  K25734 SCG5; neuroendocrine protein 7B2
  K05252 GNRH; gonadotropin-releasing hormone
  K05253 TRH; thyrotropin-releasing hormone
  K21998 RLN1_2; relaxin 1/2
  K22000 RLN3; relaxin 3
  K21999 INSL3; insulin-like 3
  K22001 INSL5; insulin-like 5
  K05229 PMCH; pro-melanin-concentrating hormone
  K13768 GAST; gastrin
  K12332 CALC; calcitonin
  K12333 ADM; adrenomedullin
  K25343 ADM2; adrenomedullin-2
  K08039 IAPP; islet amyloid polypeptide
  K05256 CRH; corticotropin-releasing hormone
  K23142 UCN; urocortin
  K05257 UCN2_3; urocortin 2/3
  K05258 GIP; gastric inhibitory polypeptide
  K05259 GCG; glucagon
  K05260 GHRH; growth hormone-releasing hormone
  K05261 PTH; parathyroid hormone
  K23143 PTH2, TIP39; tuberoinfundibular peptide of 39 residues
  K05262 ADCYAP; pituitary adenylate cyclase-activating polypeptide
  K05263 SCT; secretin
  K05264 VIP; vasoactive intestinal peptide
  K22608 PTHLH, PTHRP; parathyroid hormone-related hormone
  K08522 CGA; glycoprotein hormones alpha chain
  K05250 FSHB; follitropin subunit beta
  K08521 LHB; lutropin subunit beta
  K10045 CGB; chorionic gonadotropin, beta polypeptide
  K05251 TSHB; thyrotropin subunit beta
  K25483 GPHA2; glycoprotein hormone alpha-2
  K25484 GPHB5; glycoprotein hormone beta-5
Unclassified
  K12334 NPPA; natriuretic peptide A
  K12335 NPPB; natriuretic peptide B
  K12336 NPPC; natriuretic peptide C
  K16656 NXPH1; neurexophilin-1
  K16657 NXPH2; neurexophilin-2
  K16658 NXPH3; neurexophilin-3
  K25711 NXPH4; neurexophilin-4
  K04526 INS; insulin
  K05424 LEP; leptin
  K05439 PRL; prolactin
  K25453 CARTPT; cocaine- and amphetamine-regulated transcript protein
  K05231 AGRP; agouti related protein
  K08762 DBI, ACBP; diazepam-binding inhibitor (GABA receptor modulator, acyl-CoA-binding protein)
  K24235 CBLN; cerebellin
  K07296 ADIPOQ, ACDC; adiponectin
  K03462 NAMPT; nicotinamide phosphoribosyltransferase [EC:2.4.2.12]
  K13438 RETN; resistin
  K20371 NUCB; nucleobindin
  K13113 UBL5, HUB1; ubiquitin-like protein 5
  K26204 MIP; allatostatins MIP
  K27889 BURS; bursicon
  K27890 PBURS; partner of bursicon
  K28031 DH31; diuretic hormone 31
  K28032 DH44; diuretic hormone 44
  K28238 DSK; drosulfakinin
  K28239 PDF; pigment-dispersing factor
  K28240 CCHa1; neuropeptide CCHamide-1
  K28241 CCHa2; neuropeptide CCHamide-2
  K28242 SIFa; neuropeptide SIFamide
  K28243 CRZ; pro-corazonin
  K28244 CAPA; cardio acceleratory peptide 2b
  K28245 ETH; ecdysis triggering hormone
  K28246 HUG; protein hugin
  K28247 sNPF; short neuropeptide F
  K28248 NPF; neuropeptide F
  K28249 EH; eclosion hormone
  K28252 AKH; adipokinetic hormone

Name of this hierarchy: Cytokines and Neuropeptides
KEGG BRITE hierarchy ko04052
